Some relevant intermediates in the degradation of oxidised guanine
Metabolic Origin, Role and Fate of the Denaturant Guanidine. Antoine Danchin, et al. Microb Biotechnol. 2025 Nov;18(11). PMC12623156, F2

Some relevant intermediates in the degradation of oxidised guanine. Molecular oxygen reacts with guanine to form 8‐oxoG, which can undergo deamination to form uric acid for export or undergo further reactions to form dehydroguanidinohydantoin (DGh). DGh resembles allantoin, another by‐product of metabolic accidents, that is degraded to urea, ammonium and bicarbonate, directly or through various intermediates. In one pathway, DGh can degrade to form guanidine and parabanic acid (see text), but the stereoisomers and routes remain poorly described, as reflected in inconsistent metabolite naming
